Pathway: chorismate biosynthesis
Organism: Polaromonas sp. (strain JS666 / ATCC BAA-500)

Class: Metabolic intermediate biosynthesis

Sub-pathway: chorismate from D-erythrose 4-phosphate and phosphoenolpyruvate
Step 7 of 7: Chorismate synthase, gene aroC (Bpro_1842), UniProt Q12CG7, EC 4.2.3.5
  5-O-(1-carboxyvinyl)-3-phosphoshikimate = chorismate + phosphate [RHEA:21020]
  Cofactors: FMNH2
  Evidence for the pathway: by sequence model
